lysionotin
Rattus norvegicus, Comparative Toxicogenomics Database, MeSH C561747

Lysionotin results in increased activity of protein:
- Ache (PMID 31034797)

Interactions in context:
- 4-(6-bromo-1,3-benzodioxol-5-yl)-3a,4,5,9b-3H-cyclopenta(c)quinoline inhibits the reaction [lysionotin results in increased activity of ACHE protein] (PMID 31034797)
